Glutathione: A Samsonian life-sustaining small molecule that protects against oxidative stress, ageing and damaging inflammation
Glutathione: A Samsonian life-sustaining small molecule that protects against oxidative stress, ageing and damaging inflammation. Carlos A. Labarrere, et al. Front Nutr. 2022;9:1007816. PMC9664149, F5

Cellular glutathione synthesis and recycling: The importance of the γ-glutamyl pathway. The degradation or catabolic part of the GSH cycle, takes place partially extracellularly and partially inside cells. (1) The extracellular degradation of GSH occurs on the surface of the cells that express the enzyme γ-glutamyl transpeptidase (GGT) and the dipeptidases found in the external plasma membrane. Following plasma membrane carrier-mediated GSH release from the cell, GSH becomes accessible to the active site of γ-glutamyl transpeptidase, which catalyzes GSH breakdown into γ-glutamyl fraction and cysteinyl-glycine by transferring the γ-glutamyl fraction to an amino acid acceptor, forming γ-glutamyl-amino acid. The cysteinyl-glycine fraction is split by the enzyme dipeptidase generating cysteine and glycine. (2) The γ-glutamyl-amino acid can be metabolized to release the amino acid and 5-oxoproline, which can then be converted into glutamate to be used in the synthesis of GSH. (3) The cells incorporate cysteine and most of the intracellular cysteine is used for the synthesis of GSH. Cysteine can be used for protein synthesis and part can be degraded to sulfate and taurine. The cycle γ-glutamyl allows GSH to be used as a continuous source of cysteine. The γ-glutamyl amino acid is taken up by cells through a specific transport mechanism. Cysteinyl glycine is also taken up by cells. Inside the cell, the γ-glutamyl amino acid is hydrolyzed by γ-glutamyl cyclo-transferase and converted into oxoproline, a cyclic form of glutamate converted into glutamate via oxoprolinase, and a free amino acid.

Text mining of the figure suggests these Homo sapiens genes: GGT1, GGTLC5P, GGTLC3, GGT2P, GGTLC4P, OMA1, ATP8A2, COCH, COL4A2, BLTP2
